EC 3.2.1.63, 1,2-alpha-L-fucosidase (SABIO-RK enzyme)
Other names: 2-alpha-L-fucopyranosyl-beta-D-galactoside fucohydrolase; almond emulsin fucosidase; alpha-(1->2)-L-fucosidase
Class: Hydrolases > Glycosidases > Hydrolysing O-glycosyl compounds

Reactions measured:
- H2O + Methyl-2-alpha-L-fucopyranosyl-beta-D-galactoside <-> L-Fucose + Methyl beta-D-galactoside
- H2O + 2'-Fucosyllactose <-> beta-D-Lactose + L-Fucose